Pathway figure: SIRT3-KLF15 signaling ameliorates kidney injury induced by hypertension
Paper: SIRT3-KLF15 signaling ameliorates kidney injury induced by hypertension. Na Li, et al. Oncotarget. 2017 Jun 13;8(24):39592-39604. PMC5503635, F7
Text mining of the figure suggests these Homo sapiens genes: ADCY3, ADCY2, SIRT3, ADCY1, ADCY10, KLF15, ADCY7, ADCY5, ADCY6, ADCY9, ADCY4, ADCY8

Caption: . A figure shows the SIRT3-KLF15 signaling pathway.
